MNXR147340: alpha-D-Glucosiduronate glucuronohydrolase

Reaction: D-glucuronate (MNXM1105765) + Alcohol (MNXM730847) = alpha-D-Glucuronoside (MNXM740662) + H2O (WATER)
Not balanced or not checked.
Compounds:
- D-glucuronate (MNXM1105765; chebi:58720), C6H9O7, charge -1, SMILES O=C([O-])[C@H]1OC(O)[C@H](O)[C@@H](O)[C@@H]1O
- Alcohol (MNXM730847; seedM:cpd00057), HO*, charge 0, SMILES [*]O[H]
- alpha-D-Glucuronoside (MNXM740662; seedM:cpd03806), C6H8O7*, charge -1, SMILES [*]O[C@H]1O[C@H](C(=O)[O-])[C@@H](O)[C@H](O)[C@H]1O
- H2O (WATER; mnx:WATER), H2O, charge 0, SMILES [H]O[H]
EC numbers: 3.2.1.139 (alpha-glucuronidase)

The same reaction in each source database:
- ModelSEED rxn01078 (alpha-D-Glucosiduronate glucuronohydrolase; R01480): H2O + alpha-D-Glucuronoside = Alcohol + Glucuronate
